Participants:
- spermidine [spermidine(3+)] (outside): CHEBI:57834; formula C7H22N3, charge 3; SMILES [NH3+]CCCC[NH2+]CCC[NH3+]
- H(+) [hydron] (inside): CHEBI:15378; formula H, charge 1; SMILES [H+]
- spermidine [spermidine(3+)] (inside): CHEBI:57834; formula C7H22N3, charge 3; SMILES [NH3+]CCCC[NH2+]CCC[NH3+]
- H(+) [hydron] (outside): CHEBI:15378; formula H, charge 1; SMILES [H+]
Reaction SMILES (left to right): [NH3+]CCCC[NH2+]CCC[NH3+].[H+]>>[NH3+]CCCC[NH2+]CCC[NH3+].[H+]
Status: approved, transport across a membrane, chemically balanced.

Literature: PMID:15637075, PMID:18039771

These participants make up RHEA:28735: spermidine(out) + H(+)(in) = spermidine(in) + H(+)(out)
Cross-references: EcoCyc TRANS-RXN0-266; MetaCyc TRANS-RXN0-266
